MNXR197072: RXN-7342.c

Reaction: acetyl-CoA + 6 malonyl-CoA + 6 H(+) = 7 CO2 + 7 CoA + aloesone + H2O
Mass and charge balanced.
Compounds:
- acetyl-CoA (MNXM1104266; chebi:57288), C23H34N7O17P3S, charge -4, SMILES CC(=O)SCCNC(=O)CCNC(=O)[C@H](O)C(C)(C)COP(=O)([O-])OP(=O)([O-])OC[C@H]1O[C@@H](N2C=NC3=C2N=CN=C3N)[C@H](O)[C@@H]1OP(=O)([O-])[O-]
- malonyl-CoA (MNXM1106093; chebi:57384), C24H33N7O19P3S, charge -5, SMILES CC(C)(COP(=O)([O-])OP(=O)([O-])OC[C@H]1O[C@@H](N2C=NC3=C2N=CN=C3N)[C@H](O)[C@@H]1OP(=O)([O-])[O-])[C@@H](O)C(=O)NCCC(=O)NCCSC(=O)CC(=O)[O-]
- H(+) (MNXM1; mnx:PROTON), H, charge 1, SMILES [H+]
- CO2 (MNXM13; chebi:16526), CO2, charge 0, SMILES O=C=O
- CoA (MNXM727276; chebi:57287), C21H32N7O16P3S, charge -4, SMILES CC(C)(COP(=O)([O-])OP(=O)([O-])OC[C@H]1O[C@@H](N2C=NC3=C2N=CN=C3N)[C@H](O)[C@@H]1OP(=O)([O-])[O-])[C@@H](O)C(=O)NCCC(=O)NCCS
- aloesone (MNXM8280; chebi:59878), C13H12O4, charge 0, SMILES CC(=O)CC1=CC(=O)C2=C(C)C=C(O)C=C2O1
- H2O (WATER; mnx:WATER), H2O, charge 0, SMILES [H]O[H]
EC numbers: 2.3.1.-

The same reaction in each source database:
- ModelSEED rxn24284 (RXN-7342.c): Acetyl-CoA + 5 H+ + 6 Malonyl-CoA = H2O + 7 CoA + 7 CO2 + 2-acetonyl-7-hydroxy-5-methylchromone
